Organism: Bacillus cereus (strain Q1)

Sub-pathway: XMP from xanthine
Step 1 of 1: Xanthine phosphoribosyltransferase, gene xpt (BCQ_1635), UniProt B9IVT8, EC 2.4.2.22
  XMP + diphosphate = xanthine + 5-phospho-alpha-D-ribose 1-diphosphate [RHEA:10800]
  Location: Cytoplasm
  Evidence for the pathway: by sequence model

Pathway: XMP biosynthesis via salvage pathway (purine metabolism) in Bacillus cereus (strain Q1).
